Proposed model depicting the impact of PC1/3 knockdown on the activation of TLR4
PC1/3 KD Macrophages Exhibit Resistance to the Inhibitory Effect of IL-10 and a Higher TLR4 Activation Rate, Leading to an Anti-Tumoral Phenotype. Franck Rodet, et al. Cells. 2019 Dec;8(12):1490. PMC6953035, F10

Proposed model depicting the impact of PC1/3 knockdown on the activation of TLR4. Yellow droplets in the cell membrane symbolize that KD cells exhibited modifications of their lipid profile. (1) After LPS treatment, TLR4 is internalized in the endosomes to trigger the MYD88-independent signaling resulting in the activation of IRF-3. (2) As a result, the level of TLR4 at the plasma membrane decreases. (3) In the absence of PC1/3, TLR4 is more quickly re-expressed at the cell surface as symbolized by the clock pictogram, i.e,. 3 h after LPS treatment. These receptors may translocate from endosomal recycling compartment (ERC) where they are stored or from the Golgi apparatus after their synthesis and maturation. (4) TLR4 receptor can be synthesized from a pre-existing pool of messengers. This may support the de novo expression of the receptor at the cell surface or the replenishment of TLR4 stock in ERC if the receptor translocated from this compartment. (5) The re-expression of TLR4 at the cell surface after 3 h of LPS challenge in PC1/3 KD macrophages leading to a stronger activation of the pro-inflammatory NFKB pathway while the anti-inflammatory STAT3 pathway is downregulated. (6) As a consequence, PC1/3 KD macrophages stimulated with LPS secrete more pro-inflammatory cytokines and antitumor factors. After treatment of PC1/3 KD cells with LPS during 6 h, TLR4 is again internalized, and its amount at the cell surface decreased (2). (7) The increase of MYD88 level observed in PC1/3 KD macrophages after 6 h of LPS treatment may compensate the decrease of TLR4 at the cell surface and maintain the activation of the signaling pathway. (8) A clear correlation between protein synthesis and gene expression in KD cells treated with LPS can not be made. Therefore, another mechanism, such as augmentation of protein half-life or stability, may be responsible for this increase. (9) PC1/3 KD cells resist to the inhibitory effect of IL-10 and clearly show a pro-inflammatory response.

Possible Homo sapiens genes, matched automatically to the figure's text: TLR4, MYD88, STAT3, 107966124, IRF3
